SERPINA3 (serpin peptidase inhibitor, clade A (alpha-1 antiproteinase, antitrypsin), member 3)
Signalling relations curated in SPIKE. Organism: Homo sapiens.

Interacts with: KLK2 (IP) [PMID 16189514]; APP (IP) [PMID 16189514]; CTSG (IP) [PMID 16189514]; CTRB1 (IP) [PMID 16189514]; KLK3 (IP) [PMID 16189514]; DNAJC1 (Y2H) [PMID 14668352]